Fatty acid elongase Elovl6 in the regulation of energy metabolism and pathophysiological significance in diabetes
Role of fatty acid elongase Elovl6 in the regulation of energy metabolism and pathophysiological significance in diabetes. Takashi Matsuzaka. Diabetol Int. 2021 Jan;12(1):68-73. PMC7790921, F3

Role of the Elovl6/Pnpla3/CerS pathway regulating hepatic insulin signaling. Excess consumption of carbohydrate and hyperinsulinemia activate de novo lipogenesis and upregulate the expression of Elovl6 and Pnpla3 in the liver. Activation of Elovl6 increases the amount of C18:0, enhancing C18:0-ceramide production through formation of an enzyme complex with ceramide synthase (CerS) on the endoplasmic reticulum (ER). Pnpla3 acts on the surface of lipid droplets (LDs), releases FAs from triacylglycerols (TAGs), and modifies ceramide FA composition by forming an enzyme complex with CerS at the ER-LD interface. Both Elovl6 and Pnpla3 are linked to the generation of C18:0-ceramide, which activates protein phosphatase 2A (PP2A) by disrupting the interactions with its endogenous inhibitor I2PP2A. As a consequence, PP2A inhibits insulin signaling by impairing Akt activation
